A biochemical reaction

## Equation
ADP + Thymidine <=> AMP + dTMP

## Compounds
ADP (C00008, C10H15N5O10P2)
AMP (C00020, C10H14N5O7P)
Thymidine (C00214, C10H14N2O5)
dTMP (C00364, C10H15N2O8P)

## Substrate-product pairs
ADP / AMP (RC00002)
Thymidine / dTMP (RC00017)

The reaction described above: ADP:thymidine 5'-phosphotransferase
KEGG reaction R01568

## Enzymes
ADP---thymidine kinase (EC 2.7.1.118)

## Cross-references
RHEA: 13416
